Possible Mus musculus genes, matched automatically to the figure's text: Sult2a1, Il6, Bmp4

Caption: Simplified outline of adrenal steroidogenesis emphasizing the zona reticularis. Adrenocortical steroidogenesis is stimulated primarily by ACTH, which is under negative feedback control by cortisol. Insulin, IGFs, interleukin-6 (IL-6) and bone morphogenetic protein type 4 (BMP4) modulate adrenal androgen secretion in response to ACTH. The unique secretory pattern of the zona reticularis, where adrenal androgens are formed, is due to uniquely low expression of 3ß-hydroxysteroid dehydrogenase (3ß), specific enhancement of the 17,20-lyase activity of CYP17, and unique expression of sulfotransferase activity (SULT2A). In FAH, adrenal androgens are formed in the zona reticularis disproportionately to cortisol formation in the zona fasciculata. The zona glomerulosa and zona fasciculata share core steroidogenic pathway steps with the zona reticularis, as indicated; individual arrows indicate steroidogenic steps in these zones.
Paper: Current concepts of polycystic ovary syndrome pathogenesis. Robert L Rosenfield. Curr Opin Pediatr. ;32(5):698-706. PMC7774867, F3
Pathway figure: Current concepts of polycystic ovary syndrome pathogenesis
